FANC(A-B-C-E-F-G-L-M)
Signalling relations curated in SPIKE. Organism: Homo sapiens.
Grompe, M., and van de Vrugt, H. (2007). The Fanconi family adds a fraternal twin. Dev. Cell 12, 661-662. multisubunit ubiquitin ligase

- Complex with members: FANCA, FANCC, FANCB, FANCE, FANCF, FANCG, FANCL, FANCM
- Member of: BRAFT (complex)
- Upstream: UBE2T activates (+) FANC(A-B-C-E-F-G-L-M) by ubiquitination, acting on FANCL. UBE2T is the E2 ligase for the E3 ligase (the Fanconia (FANC) complex [Wang 2007, PMID 17768402]
- Upstream: FAAP24 activates (+) FANC(A-B-C-E-F-G-L-M) by physical interaction, acting on FANCA [Kitao 2011, PMID 21331524]
- Upstream: FAAP100 activates (+) FANC(A-B-C-E-F-G-L-M) by physical interaction, acting on FANCA [Kitao 2011, PMID 21331524]
- Downstream: FANC(A-B-C-E-F-G-L-M) activates (+) REV1 by physical interaction [Takata 2009, PMID 19622405]
- Downstream: FANC(A-B-C-E-F-G-L-M) activates (+) FANCD2 by ubiquitination. The E2 ubiquitine ligase is UBE2T. The catalytic subunit semms to be FANCL. [Kennedy 2005, PMID 16357213]
- Downstream: FANC(A-B-C-E-F-G-L-M) activates (+) FANCI by ubiquitination. The E2 ubiquitine ligase is UBE2T. The catalytic subunit semms to be FANCL. [Grompe 2007, PMID 17488615]
- Interacts with: FAAP24 [PMID 21331524]; FAAP100 [PMID 21331524]